CPD-14356 (cpd24313) in ModelSEED biochemistry

formula C34H39N3O15PR2S, charge -1; SMILES *[NH2+][C@@H](COP(=O)([O-])OCC(C)(C)[C@@H](O)C(=O)NCCC(=O)NCCSC(=O)Cc1cc2cc3cc(O)cc(O)c3c([O-])c2c(O)c1C(=O)CC(C)=O)C(*)=O

Synonyms: 2-[4,5,7,10-tetrahydroxy-3-(3-oxobutanoyl)anthracen-2-yl]acetyl-[PKS-acp]

MetaCyc CPD-14356

Formed in:
- 5 NADPH + Acetyl-CoA + 3 H+ + 9 Malonyl-CoA + Polyketide-ACP-Proteins <=> 3 H2O + 5 NADP + 10 CoA + 9 CO2 + CPD-14356 (rxn23632)
- Mithramycin-Intermediate-I <=> 2 H2O + H+ + CPD-14356 (rxn44213)
Consumed in:
- O2 + CPD-14356 <=> H2O + CPD-14357 (rxn23635, EC 1.13.99.-)